EC 2.4.3.8: alpha-N-acetylneuraminate alpha-2,8-sialyltransferase (BRENDA) (part 2 of 2)

Protein in Neisseria meningitidis: serogroup B [Freiberger 2007]; studied in [Yu 2013]
Natural substrates and products in Neisseria meningitidis: enzyme is able to produce large polymers when it is part of the native capsule biosynthesis complex associated with the inner bacterial membrane [Freiberger 2007]; CMP-N-acetylneuraminate + alpha-N-acetylneuraminyl-(2->3)-beta-D-galactosyl-R -> CMP + alpha-N-acetylneuraminyl-(2->8)-alpha-N-acetylneuraminyl-(2->3)-beta-D-galactosyl-R (ganglioside GD3 is the minimal acceptor required for polysialylation) [Yu 2013]
Substrates and products in Neisseria meningitidis: CMP-Neu5Ac + GT3-FCHASE -> CMP + long polySia chains + ? (the trisialylganglioside analogue GT3-FCHASE as artificial acceptor substrate) [Freiberger 2007]; synthesizes long polysialic acid chains in a non-processive manner in vitro. PolyST activity towards short oligosialic acid acceptors (DP2 to DP5) is measured at constant CMP-Neu5Ac and enzyme concentrations [Freiberger 2007]
KM in Neisseria meningitidis: 0.42 mM for CMP-Neu5Ac (calculated and determined at constant donor concentration of 1 mM CMPNeu5Ac) [Freiberger 2007]
Specific activity in Neisseria meningitidis: the specific activity of both fusion proteins is increased 2fold compared with enzymes with short tags [Freiberger 2007]
Localisation in Neisseria meningitidis: membrane (membrane association is not essential for enzyme functionality. Analyses performed with crude membrane fractions as enzyme source) [Freiberger 2007]; 50% of the wild-type polyST is soluble and enzymatically active, whereby the detected activity is 3fold higher in the soluble than in the insoluble fraction [Freiberger 2007]
Variants in Neisseria meningitidis: E153A (inactive, single-point mutation of NmB-polyST by QuickChange site-directed mutagenesis) [Freiberger 2007]; G154A (inactive, single-point mutation of NmB-polyST by QuickChange site-directed mutagenesis) [Freiberger 2007]; H278A (nearly inactive, single-point mutation of NmB-polyST by QuickChange site-directed mutagenesis. Vmax value for CMP-Neu5Ac is decreased by a factor 6 with respect to the wild-type enzyme and the Km value for CMP-Neu5Ac is 5fold) [Freiberger 2007]; H278A/P279A (the H278A and P279A mutants maintain residual activity (below 10% of wild type), when both residues are changed to alanine simultaneously (H278A/P279A) enzyme activity is abolished) [Freiberger 2007]; mutational analysis of NmBpolyST, emphasized by structural data available for the Pasteurella multocida sialyltransferase PmST1, functional importance of the two functional motifs for enzyme catalysis and CMP-Neu5Ac binding shown [Freiberger 2007]; removal of 23 (DELTA23NmBpolyST) and 33 (DELTA33NmB-polyST) amino acids from the N-terminus has only slight effects on solubility and activity of NmB-polyST. Deletion of the first 64 amino acids (DELTA64NmB-polyST) shifts the majority of the expressed protein to the insoluble fraction and no enzymatic activity is detected in soluble or insoluble fractions. Truncated NmBpolySTs lacking the C-terminal domain either partially (NmB-polySTDELTA22, NmB-polySTDELTA60) or completely (NmB-polySTDELTA94, NmB-polySTDELTA95, NmB-polySTDELTA97): each C-terminal truncation completely abolished enzymatic activity [Freiberger 2007]; P279A (nearly inactive, single-point mutation of NmB-polyST by QuickChange site-directed mutagenesis. Vmax value for CMP-Neu5Ac is decreased by a factor of 4 with respect to the wild-type enzyme and the Km values for CMP-Neu5Ac is increased 3fold) [Freiberger 2007]
Subunits in Neisseria meningitidis: subsequent structure-function analyses of NmB-polyST based on refined sequence alignments allowed the identification of two functional motifs in bacterial sialyltransferases. Both (D/E-D/E-G and HP motif) are highly conserved among different sialyltransferase families with otherwise little or no sequence identity. Removal of the C-terminal extension present in NmB but not in the homologous Escherichia coli enzymes, completely abolished enzymatic activity, proving it as an essential functional domain. Using site-directed mutagenesis and refined protein alignment strategies, identify two functionally important motifs, which are highly conserved in a number of bacterial (poly)sialyltransferases of otherwise unrelated sequences. T7-polyST, NusA-polyST, MBP-polyST, and Strep II-polyST: NmB-polyST fusion proteins with large fusion partners (MBP, NusA) are used [Freiberger 2007]
Molecular weight in Neisseria meningitidis: 100000 Da (recombinant MBP-NmB-polyST, affinity chromatography and gel filtration, SDS-PAGE, Western blot analysis) [Freiberger 2007]
pH optimum in Neisseria meningitidis: 8 (assay at) [Freiberger 2007]
Temperature optimum in Neisseria meningitidis: 37 °C (assay at) [Freiberger 2007]
Cloning in Neisseria meningitidis: expressed in Escherichia coli BL21(DE3) [Freiberger 2007]
Purification in Neisseria meningitidis: affinity and size exclusion chromatography [Freiberger 2007]
Application in Neisseria meningitidis: drug development (basis for design of sialyltransferase-specific drugs) [Freiberger 2007]
Names used in Neisseria meningitidis: membrane-associated polysialyltransferase [Freiberger 2007]; NmB-polyST [Freiberger 2007]; polysialyltransferase [Freiberger 2007]; polyST [Freiberger 2007]; sialyltransferase [Freiberger 2007]; alpha-2,8-polysialyltransferase [Yu 2013]; alpha-2,8-PST [Yu 2013]

Protein in Xenopus laevis: st8sia1 (Q6ZXA0) (st8sia1 (Q6ZXA0): sequence leads to two ST8Sia I mRNAs, the canonical form constituted of 5 exons and 4 introns, and the short mRNA lacking the exon 2; isoform ST8Sia I, present as short an long mRNA species. During development, the mRNA is detectable starting at 8 h post fertilization, the onset of gastrulation, with its short sequence. After 24 h the messenger is mainly represented by the long one.There is a marked increase of the mRNA after 15 days of development) [Rimoldi 2007]
Source tissue in Xenopus laevis: gut (normal quantity of ST8Sia I_short mRNA) [Rimoldi 2007]; gut (traces of of ST8Sia I_long mRNA) [Rimoldi 2007]; gut (traces of long form of ST8Sia mRNA together with a normal quantity of the short one) [Rimoldi 2007]; heart (normal quantity of ST8Sia I_long) [Rimoldi 2007]; kidney (high level of ST8Sia I_long) [Rimoldi 2007]; kidney (high level of long form of ST8Sia mRNA) [Rimoldi 2007]; liver (traces of of ST8Sia I_long mRNA) [Rimoldi 2007]; liver (traces of long form of ST8Sia mRNA together with a normal quantity of the short one) [Rimoldi 2007]; lung (high level of ST8Sia I_long) [Rimoldi 2007]; lung (high level of long form of ST8Sia mRNA) [Rimoldi 2007]; muscle (low expression of ST8Sia I_short mRNA) [Rimoldi 2007]; muscle (very low expression of short form of ST8Sia I mRNA) [Rimoldi 2007]; skin (marked presence of of ST8Sia I_short mRNA) [Rimoldi 2007]; skin (marked presence of short form of ST8Sia I mRNA) [Rimoldi 2007]; testis (low expression of ST8Sia I_short mRNA) [Rimoldi 2007]; testis (very low expression of short form of ST8Sia I mRNA) [Rimoldi 2007]
Subunits in Xenopus laevis: x * 47200, SDS-PAGE [Rimoldi 2007]
Molecular weight in Xenopus laevis: 47200 Da (x * 47200, SDS-PAGE) [Rimoldi 2007]
Cloning in Xenopus laevis: cloning and nucleotide sequences of ST8Sia I_long cDNA [Rimoldi 2007]; cloning and nucleotide sequences of ST8Sia I_short [Rimoldi 2007]; expression in COS-7 cell [Rimoldi 2007]
Names used in Xenopus laevis: alpha2,8-sialyltransferase [Rimoldi 2007]; GD3 synthase [Rimoldi 2007]; GD3 synthase long isoform [Rimoldi 2007]; GD3 synthase short isoform [Rimoldi 2007]; ST8Sia I [Rimoldi 2007]

Protein in Gallus gallus: 9 days old embryonic brains [Yohe 1980]; studied in [Daniotti 1997]
Natural substrates and products in Gallus gallus: CMP-N-acetylneuraminate + a ganglioside GM3 -> a ganglioside GD3 + CMP + H+ [Daniotti 1997]
Substrates and products in Gallus gallus: CMP + trisialoganglioside GT1a -> CMP-N-acetylneuraminate + disialoganglioside GD1a [Yohe 1980]; CMP-N-acetylneuraminate + disialoganglioside GD1a -> CMP + trisialoganglioside GT1a [Yohe 1980]; CMP-N-acetylneuraminate + N-alpha-acetylneuraminyl-2,3-beta-D-galactosyl-1,4-beta-D-glucosylceramide -> CMP + alpha-N-acetylneuraminyl-2,8-alpha-N-acetylneuraminyl-2,3-beta-D-galactosyl-1,4-beta-D-glucosylceramide (product: i.e. disialosyllactosylceramide or ganglioside GD3) [Yohe 1980]
Activators (+) in Gallus gallus: histone (slight activation) [Yohe 1980]; Triton CF-54 (can be replaced by Triton X-100, Tween 80 or Tween 20 with 25%, 11% or 9% efficiency, respectively) [Yohe 1980]; Triton X-100 [Yohe 1980]
Inhibitors (-) in Gallus gallus: Ca2+ [Yohe 1980]; EDTA (not) [Yohe 1980]; no inhibition by Mg2+, CMP-N-acetylneuraminate [Yohe 1980]
KM in Gallus gallus: 1 mM for trisialoganglioside GT1a [Yohe 1980]
Expression in Gallus gallus: up-regulated (the specific mRNA is more abundant at early rather than at late developmental stages in brain and retina) [Daniotti 1997]
Localisation in Gallus gallus: membrane [Yohe 1980]
Source tissue in Gallus gallus: brain [Yohe 1980, Daniotti 1997]; retina [Daniotti 1997]
Subunits in Gallus gallus: x * 38862, calculated from amino acid sequence [Daniotti 1997]
pH optimum in Gallus gallus: 6-7.2 (trisialoganglioside formation) [Yohe 1980]
Temperature optimum in Gallus gallus: 37 °C (assay at) [Yohe 1980]
Cloning in Gallus gallus: expressed in CHO-K1 cells [Daniotti 1997]
Names used in Gallus gallus: alpha2,8 sialyltransferase [Daniotti 1997]; GD3 synthase [Daniotti 1997]; ST8Sia I [Daniotti 1997]

Protein in Campylobacter jejuni: studied in [Li 2011]
Substrates and products in Campylobacter jejuni: CMP-N-acetylneuraminate + (11-azidoundecyl 5-acetamido-3,5-dideoxy-D-glycero-alpha-D-galacto-non-2-ulopyranosid)onic acid -> CMP + 11-azidoundecyl O-(5-acetamido-3,5-dideoxy-D-glycero-alpha-D-galacto-non-2-ulopyranosylonic acid)-(2->8)-5-acetamido-3,5-dideoxy-D-glycero-alpha-D-galacto-non-2-ulopyranosylonic acid + 11-azidoundecyl O-(5-acetamido-3,5-dideoxy-D-glycero-alpha-D-galacto-non-2-ulopyranosylonic acid)-(2->8)-(5-acetamido-3,5-dideoxy-D-glycero-alpha-D-galacto-non-2-ulopyranosylonic acid)-(2->8)-5-acetamido-3,5-dideoxy-D-glycero-alpha-D-galacto-non-2-ulopyranosylonic acid + 11-azidoundecyl O-(5-acetamido-3,5-dideoxy-D-glycero-alpha-D-galacto-non-2-ulopyranosylonic acid)-(2->8)-(5-acetamido-3,5-dideoxy-D-glycero-alpha-D-galacto-non-2-ulopyranosylonic acid)-(2->8)-(5-acetamido-3,5-dideoxy-D-glycero-alpha-D-galacto-non-2-ulopyranosylonic acid)-(2->8)-5-acetamido-3,5-dideoxy-D-glycero-alpha-D-galacto-non-2-ulopyranosylonic acid + 11-azidoundecyl O-(5-acetamido-3,5-dideoxy-D-glycero-alpha-D-galacto-non-2-ulopyranosylonic acid)-(2->8)-(5-acetamido-3,5-dideoxy-D-glycero-alpha-D-galacto-non-2-ulopyranosylonic acid)-(2->8)-(5-acetamido-3,5-dideoxy-D-glycero-alpha-D-galacto-non-2-ulopyranosylonic acid)-(2->8)-(5-acetamido-3,5-dideoxy-D-glycero-alpha-D-galacto-non-2-ulopyranosylonic acid)-(2->8)-5-acetamido-3,5-dideoxy-D-glycero-alpha-D-galacto-non-2-ulopyranosylonic acid + 11-azidoundecyl O-(5-acetamido-3,5-dideoxy-D-glycero-alpha-D-galacto-non-2-ulopyranosylonic acid)-(2->8)-(5-acetamido-3,5-dideoxy-D-glycero-alpha-D-galacto-non-2-ulopyranosylonic acid)-(2->8)-(5-acetamido-3,5-dideoxy-D-glycero-alpha-D-galacto-non-2-ulopyranosylonic acid)-(2->8)-(5-acetamido-3,5-dideoxy-D-glycero-alpha-D-galacto-non-2-ulopyranosylonic acid)-(2->8)-(5-acetamido-3,5-dideoxy-D-glycero-alpha-D-galacto-non-2-ulopyranosylonic acid)-(2->8)-5-acetamido-3,5-dideoxy-D-glycero-alpha-D-galacto-non-2-ulopyranosylonic acid (product: 12%, 7.7%, 5.3%, 4.5%, and 2.2% yield, respectively) [Li 2011]; CMP-N-acetylneuraminate + (methyl S-5-acetamido-3,5-dideoxy-2-thio-D-glycero-alpha-D-galacto-non-2-ulopyranosyl)onic acid -> CMP + methyl O-(5-acetamido-3,5-dideoxy-D-glycero-alpha-D-galacto-non-2-ulopyranosylonic acid)-(2->8)-5-acetamido-3,5-dideoxy-2-thio-D-glycero-alpha-D-galacto-non-2-ulopyranosylonic acid + methyl O-(5-acetamido-3,5-dideoxy-D-glycero-alpha-D-galacto-non-2-ulopyranosylonic acid)-(2->8)-(5-acetamido-3,5-dideoxy-D-glycero-alpha-D-galacto-non-2-ulopyranosylonic acid)-(2->8)-5-acetamido-3,5-dideoxy-2-thio-D-glycero-alpha-D-galactonon-2-ulopyranosylonic acid (product: 17% and 10.1% yield, respectively) [Li 2011]
Substrates and products in Campylobacter jejuni: CMP-N-acetylneuraminate + 4-chlorophenyl 6-S-(5-acetamido-3,5-dideoxy-2-thio-D-glycero-alpha-D-galacto-non-2-ulopyranosylonic acid)-(2->6)-1,6-dithio-beta-D-galactopyranoside -> CMP + 4-chlorophenyl O-(5-acetamido-3,5-dideoxy-D-glycero-alpha-D-galacto-non-2-ulopyranosylonic acid)-(2->8)-(5-acetamido-3,5-dideoxy-2-thio-D-glycero-alpha-D-galacto-non-2-ulopyranosylonic acid)-(2->6)-S-1,6-dithio-beta-D-galactopyranoside [Li 2011]; CMP-N-acetylneuraminate + beta-sialic acid -> CMP + alpha-N-acetylneuraminyl-(2->8)-beta-N-acetylneuraminate (product: 21.5% yield) [Li 2011]; CMP-N-acetylneuraminate + methyl S-(5-acetamido-3,5-dideoxy-D-glycero-alpha-D-galactonon-2-ulopyranosylonic acid)-(2->6)-(6-thio-beta-D-galactopyranosyl)-(1->4)-O-beta-D-glucopyranoside -> CMP + methyl O-(5-acetamido-3,5-dideoxy-D-glycero-alpha-D-galactonon-2-ulopyranosylonic acid)-(2->8)-(5-acetamido-3,5-dideoxy-2-thio-D-glycero-alpha-D-galacto-non-2-ulopyranosylonic acid)-(2->6)-(6-thio-beta-D-galactopyranosyl)-(1->4)-beta-D-glucopyranoside (product: 19% yield) [Li 2011]; (4-chlorophenyl 5-acetamido-3,5-dideoxy-2-thio-D-glycero-alpha-D-galacto-non-2-ulopyranosid)onic acid is no substrate [Li 2011]
Metals and ions in Campylobacter jejuni: Mn2+ (required) [Li 2011]
Names used in Campylobacter jejuni: CST-II [Li 2011]

Protein in Coregonus maraena / Ictalurus punctatus: studied in [BRENDA reference 764907]
Source tissue in Coregonus maraena / Ictalurus punctatus: gonad [BRENDA reference 764907]; head kidney [BRENDA reference 764907]; hypothalamus [BRENDA reference 764907]; muscle [BRENDA reference 764907]; spleen (highest expression of isoform St8Sia2) [BRENDA reference 764907]
Names used in Coregonus maraena / Ictalurus punctatus: alpha2,8-sialyltransferase [BRENDA reference 764907]; ST8Sia II (isoform) [BRENDA reference 764907]; ST8Sia IV (isoform) [BRENDA reference 764907]

Protein in Campylobacter jejuni OH4384: studied in [Li 2011]
Substrates and products in Campylobacter jejuni OH4384: CMP-N-acetylneuraminate + (11-azidoundecyl 5-acetamido-3,5-dideoxy-D-glycero-alpha-D-galacto-non-2-ulopyranosid)onic acid -> CMP + 11-azidoundecyl O-(5-acetamido-3,5-dideoxy-D-glycero-alpha-D-galacto-non-2-ulopyranosylonic acid)-(2->8)-5-acetamido-3,5-dideoxy-D-glycero-alpha-D-galacto-non-2-ulopyranosylonic acid + 11-azidoundecyl O-(5-acetamido-3,5-dideoxy-D-glycero-alpha-D-galacto-non-2-ulopyranosylonic acid)-(2->8)-(5-acetamido-3,5-dideoxy-D-glycero-alpha-D-galacto-non-2-ulopyranosylonic acid)-(2->8)-5-acetamido-3,5-dideoxy-D-glycero-alpha-D-galacto-non-2-ulopyranosylonic acid + 11-azidoundecyl O-(5-acetamido-3,5-dideoxy-D-glycero-alpha-D-galacto-non-2-ulopyranosylonic acid)-(2->8)-(5-acetamido-3,5-dideoxy-D-glycero-alpha-D-galacto-non-2-ulopyranosylonic acid)-(2->8)-(5-acetamido-3,5-dideoxy-D-glycero-alpha-D-galacto-non-2-ulopyranosylonic acid)-(2->8)-5-acetamido-3,5-dideoxy-D-glycero-alpha-D-galacto-non-2-ulopyranosylonic acid + 11-azidoundecyl O-(5-acetamido-3,5-dideoxy-D-glycero-alpha-D-galacto-non-2-ulopyranosylonic acid)-(2->8)-(5-acetamido-3,5-dideoxy-D-glycero-alpha-D-galacto-non-2-ulopyranosylonic acid)-(2->8)-(5-acetamido-3,5-dideoxy-D-glycero-alpha-D-galacto-non-2-ulopyranosylonic acid)-(2->8)-(5-acetamido-3,5-dideoxy-D-glycero-alpha-D-galacto-non-2-ulopyranosylonic acid)-(2->8)-5-acetamido-3,5-dideoxy-D-glycero-alpha-D-galacto-non-2-ulopyranosylonic acid + 11-azidoundecyl O-(5-acetamido-3,5-dideoxy-D-glycero-alpha-D-galacto-non-2-ulopyranosylonic acid)-(2->8)-(5-acetamido-3,5-dideoxy-D-glycero-alpha-D-galacto-non-2-ulopyranosylonic acid)-(2->8)-(5-acetamido-3,5-dideoxy-D-glycero-alpha-D-galacto-non-2-ulopyranosylonic acid)-(2->8)-(5-acetamido-3,5-dideoxy-D-glycero-alpha-D-galacto-non-2-ulopyranosylonic acid)-(2->8)-(5-acetamido-3,5-dideoxy-D-glycero-alpha-D-galacto-non-2-ulopyranosylonic acid)-(2->8)-5-acetamido-3,5-dideoxy-D-glycero-alpha-D-galacto-non-2-ulopyranosylonic acid (product: 12%, 7.7%, 5.3%, 4.5%, and 2.2% yield, respectively) [Li 2011]; CMP-N-acetylneuraminate + (methyl S-5-acetamido-3,5-dideoxy-2-thio-D-glycero-alpha-D-galacto-non-2-ulopyranosyl)onic acid -> CMP + methyl O-(5-acetamido-3,5-dideoxy-D-glycero-alpha-D-galacto-non-2-ulopyranosylonic acid)-(2->8)-5-acetamido-3,5-dideoxy-2-thio-D-glycero-alpha-D-galacto-non-2-ulopyranosylonic acid + methyl O-(5-acetamido-3,5-dideoxy-D-glycero-alpha-D-galacto-non-2-ulopyranosylonic acid)-(2->8)-(5-acetamido-3,5-dideoxy-D-glycero-alpha-D-galacto-non-2-ulopyranosylonic acid)-(2->8)-5-acetamido-3,5-dideoxy-2-thio-D-glycero-alpha-D-galactonon-2-ulopyranosylonic acid (product: 17% and 10.1% yield, respectively) [Li 2011]
Substrates and products in Campylobacter jejuni OH4384: CMP-N-acetylneuraminate + 4-chlorophenyl 6-S-(5-acetamido-3,5-dideoxy-2-thio-D-glycero-alpha-D-galacto-non-2-ulopyranosylonic acid)-(2->6)-1,6-dithio-beta-D-galactopyranoside -> CMP + 4-chlorophenyl O-(5-acetamido-3,5-dideoxy-D-glycero-alpha-D-galacto-non-2-ulopyranosylonic acid)-(2->8)-(5-acetamido-3,5-dideoxy-2-thio-D-glycero-alpha-D-galacto-non-2-ulopyranosylonic acid)-(2->6)-S-1,6-dithio-beta-D-galactopyranoside [Li 2011]; CMP-N-acetylneuraminate + beta-sialic acid -> CMP + alpha-N-acetylneuraminyl-(2->8)-beta-N-acetylneuraminate (product: 21.5% yield) [Li 2011]; (4-chlorophenyl 5-acetamido-3,5-dideoxy-2-thio-D-glycero-alpha-D-galacto-non-2-ulopyranosid)onic acid is no substrate [Li 2011]

Protein in Xenopus tropicalis: st8sia1 (Q6DNG6) [Rimoldi 2007]
Names used in Xenopus tropicalis: alpha2,8-sialyltransferase [Rimoldi 2007]; GD3 synthase [Rimoldi 2007]; ST8Sia I [Rimoldi 2007]

Protein in Danio rerio: studied in [Chang 2019]
Natural substrates and products in Danio rerio: CMP-N-acetylneuraminate + alpha-N-acetylneuraminyl-(2->3)-beta-D-galactosyl-R -> CMP + alpha-N-acetylneuraminyl-(2->8)-alpha-N-acetylneuraminyl-(2->3)-beta-D-galactosyl-R [Chang 2019]
Names used in Danio rerio: mono-alpha2,8-sialyltransferase [Chang 2019]; ST8Sia VIII [Chang 2019]

Protein in Mus musculus C57BL/6: St8sia1 (Q64687) (alpha-L-iduronidase (IDUA) knockout mutant variant, gene ST8SIA1) [Kreutz 2013]
Natural substrates and products in Mus musculus C57BL/6: CMP-N-acetylneuraminate + ganglioside GM3 -> CMP + ganglioside GD3 [Kreutz 2013]

References:
[Yohe 1980] Yohe, H.C.; Yu, R.K. In vitro biosynthesis of an isomer of brain trisialoganglioside, GT1a (1980), J. Biol. Chem., 255, 608-613.
[Rimoldi 2007] Rimoldi, S.; Papis, E.; Bernardini, G.; Prati, M.; Gornati, R. Molecular cloning and expression of alpha2,8-sialyltransferase (ST8Sia I, GD3 synthase) in Xenopus (2007), Mol. Cell. Biochem., 301, 143-153.
[Freiberger 2007] Freiberger, F.; Claus, H.; Günzel, A.; Oltmann-Norden, I.; Vionnet, J.; Mühlenhoff, M.; Vogel, U.; Vann, W.F.; Gerardy-Schahn, R.; Stummeyer, K. Biochemical characterization of a Neisseria meningitidis polysialyltransferase reveals novel functional motifs in bacterial sialyltransferases (2007), Mol. Microbiol., 65, 1258-1275.
[Li 2011] Li, W.; Zhang, P.; Zuccolo, A.J.; Zheng, R.B.; Ling, C.C. CST-II’s recognition domain for acceptor substrates in alpha-(2->8)-sialylations (2011), Carbohydr. Res., 346, 1692-1704.
[Kreutz 2013] Kreutz, F.; dos Santos Petry, F.; Camassola, M.; Schein, V.; Guma, F.C.; Nardi, N.B.; Trindade, V.M. Alterations of membrane lipids and in gene expression of ganglioside metabolism in different brain structures in a mouse model of mucopolysaccharidosis type I (MPS I) (2013), Gene, 527, 109-114.
[Yu 2013] Yu, C.C.; Huang, L.D.; Kwan, D.H.; Wakarchuk, W.W.; Withers, S.G.; Lin, C.C. A glyco-gold nanoparticle based assay for alpha-2,8-polysialyltransferase from Neisseria meningitidis (2013), Chem. Commun. (Camb.), 49, 10166-10168.
[Chang 2019] Chang, L.Y.; Teppa, E.; Noel, M.; Gilormini, P.A.; Decloquement, M.; Lion, C.; Biot, C.; Mir, A.M.; Cogez, V.; Delannoy, P.; Khoo, K.H.; Petit, D.; Guerardel, Y.; Harduin-Lepers, A. Novel zebrafish mono-alpha2,8-sialyltransferase (ST8Sia VIII) an evolutionary perspective of alpha2,8-sialylation (2019), Int. J. Mol. Sci., 20, 622 .
[Daniotti 1997] Daniotti, J.; Fritz, V.; Kunda, P.; Nishi, T.; Maccioni, H. Cloning, characterization and developmental expression of alpha2,8 sialyltransferase (GD3 synthase, ST8Sia I) gene in chick brain and retina (1997), Int. J. Dev. Neurosci., 15, 767-776 .
[BRENDA reference 764907] BRENDA reference 764907